# cytochrome c550
KEGG ortholog K13300
Symbol: cccA

Functional classification
* KEGG Orthology (KO) > Not Included in Pathway or Brite > Unclassified: metabolism > Energy metabolism

Genes in model organisms
* Bacillus subtilis subsp. subtilis 168: cccA

Cross-references
* COG: COG2010
